Category: SLC34A transporter
Organism: Homo sapiens
Source: UniProt family, family

Members (3):
- SLC34A1, SLC34A2, SLC34A3